RHEA:25670: loliose synthase

Enzyme classification: EC 2.4.1.n2, loliose synthase
Equation: sucrose + UDP-alpha-D-galactose = loliose + UDP + H(+)
Left side:
- sucrose: CHEBI:17992; formula C12H22O11, charge 0; SMILES OC[C@H]1O[C@@](CO)(O[C@H]2O[C@H](CO)[C@@H](O)[C@H](O)[C@H]2O)[C@@H](O)[C@@H]1O
- UDP-alpha-D-galactose [UDP-α-D-galactose(2−)]: CHEBI:66914; formula C15H22N2O17P2, charge -2; SMILES O=c1ccn([C@@H]2O[C@H](COP(=O)([O-])OP(=O)([O-])O[C@H]3O[C@H](CO)[C@H](O)[C@H](O)[C@H]3O)[C@@H](O)[C@H]2O)c(=O)[nH]1
Right side:
- loliose: CHEBI:50661; formula C18H32O16, charge 0; SMILES OC[C@H]1O[C@H](O[C@@H]2[C@@H](O)[C@@H](O[C@]3(CO)O[C@H](CO)[C@@H](O)[C@@H]3O)O[C@H](CO)[C@H]2O)[C@H](O)[C@@H](O)[C@H]1O
- UDP [UDP(3−)]: CHEBI:58223; formula C9H11N2O12P2, charge -3; SMILES O=c1ccn([C@@H]2O[C@H](COP(=O)([O-])OP(=O)([O-])[O-])[C@@H](O)[C@H]2O)c(=O)[nH]1
- H(+) [hydron]: CHEBI:15378; formula H, charge 1; SMILES [H+]
Reaction SMILES (left to right): OC[C@H]1O[C@@](CO)(O[C@H]2O[C@H](CO)[C@@H](O)[C@H](O)[C@H]2O)[C@@H](O)[C@@H]1O.O=C1C=CN([C@@H]2O[C@H](COP(=O)([O-])OP(=O)([O-])O[C@H]3O[C@H](CO)[C@H](O)[C@H](O)[C@H]3O)[C@@H](O)[C@H]2O)C(=O)N1>>OC[C@H]1O[C@H](O[C@@H]2[C@@H](O)[C@@H](O[C@]3(CO)O[C@H](CO)[C@@H](O)[C@@H]3O)O[C@H](CO)[C@H]2O)[C@H](O)[C@@H](O)[C@H]1O.O=C1C=CN([C@@H]2O[C@H](COP(=O)([O-])OP(=O)([O-])[O-])[C@@H](O)[C@H]2O)C(=O)N1.[H+]
Status: approved, chemically balanced.
Cross-references: MetaCyc RXN-9934

Literature: PMID:12913176
